microRNA: hsa-miR-384
Species: Homo sapiens
Database: miRTarBase
Content: experimentally tested microRNA to target interactions; genes are those of the organism named

Repressed targets with strong evidence (6):
- FBXW7 (F-box and WD repeat domain containing 7): Luciferase reporter assay, qRT-PCR, Western blot (site CAUCUGGUGCUCUUAGGAAG, CAUCUGGUGCUCUGCUUCCG); PMID 27769041
- POMC (proopiomelanocortin): Luciferase reporter assay, qRT-PCR; PMID 31847355
- GABRB1 (gamma-aminobutyric acid type A receptor subunit beta1): Luciferase reporter assay, Western blotting, qRT-PCR (site UUUAUUAUCACACCAUGUUUACU); PMID 35416273
- KRAS (KRas proto-oncogene, GTPase): Luciferase reporter assay, qRT-PCR, Western blot (site UAUAAAAAAUUCUCAUAGGAAU, UAUAAAAAAUUCUCAGCUUCCU); PMID 27769041
- HSPA5 (heat shock protein family A (Hsp70) member 5): Luciferase reporter assay (site CAGGAACUUUUGUUAGGAAA, CAGGAACUUUUGUAUCGAAA); PMID 26864693
- IRS1 (insulin receptor substrate 1): Luciferase reporter assay, qRT-PCR, Western blot; PMID 27542674

Tested and not found to be a functional target (1):
- NTRK3 (neurotrophic receptor tyrosine kinase 3): Luciferase reporter assay; PMID 19370765

Weak evidence from HITS-CLIP, PMID 19536157 (13):
ATP1A1 CLPB COQ7 CREB5 DCAF17 FRK GPR155 GRK1 IFT54 MAP3K9 POU2F1 SRPX2 ZWILCH

Weak evidence from HITS-CLIP, PMID 21572407 (1):
PCGF2

Weak evidence from HITS-CLIP, PMID 23313552 (3):
SFT2D3, RPS21, AAR2

Weak evidence from HITS-CLIP, PMID 23824327 (43):
RUNX1T1, CNN3, SCYL3, GDF7, LINC03122, TMEM218, IRAG1, DEPTOR, CYLD, PANK3, MTFR1L, TRPS1, TMEM236, LONRF2, KANSL1, ZNF652, KPNA6, MTF1, ONECUT3, RICTOR, DIO2, GP2, ADAMTS5, OPRM1, TBCA,
TCF7L2, TENT4B, MEIOC, SRRM4, ITPRIPL1, SCN2B, MACC1, HOXD12, B3GNT7, SELENON, WNK1, TMEM248, RAD51, FREM1, CDK6, APOL6, LILRB2, MARCHF1

Weak evidence from HITS-CLIP, PMID 27418678 (2):
- OSTF1 (osteoclast stimulating factor 1)
- PHETA1 (PH domain containing endocytic trafficking adaptor 1)

Weak evidence from PAR-CLIP, PMID 20371350 (1):
- ZNF107 (zinc finger protein 107)

Weak evidence from PAR-CLIP, PMID 21572407 (9):
- FEM1A (fem-1 homolog A)
- ACVR2B (activin A receptor type 2B)
- SDHD (succinate dehydrogenase complex subunit D)
- TOX4 (TOX high mobility group box family member 4)
- CDKN2AIP (CDKN2A interacting protein)
- C8orf33 (chromosome 8 open reading frame 33)
- SCO1 (synthesis of cytochrome C oxidase 1)
- ACVR1 (activin A receptor type 1)
- ZFP30 (ZFP30 zinc finger protein)

Weak evidence from PAR-CLIP, PMID 22012620 (6):
ADD2, ZFP14, MIA3, MYD88, GAS7, ZNF699

Weak evidence from PAR-CLIP, PMID 22100165 (3):
LRAT, DR1, ST6GAL1

Weak evidence from PAR-CLIP, PMID 22291592 (1):
ZNF34

Weak evidence from PAR-CLIP, PMID 23446348 (4):
- EN2 (engrailed homeobox 2)
- GULP1 (GULP PTB domain containing engulfment adaptor 1)
- SNX16 (sorting nexin 16)
- TRIM35 (tripartite motif containing 35)

Weak evidence from PAR-CLIP, PMID 23592263 (3):
- COIL (coilin)
- LYSMD3 (LysM domain containing 3)
- SESN3 (sestrin 3)

Weak evidence from PAR-CLIP, PMID 26701625 (2):
- PLCG1 (phospholipase C gamma 1)
- TRIM24 (tripartite motif containing 24)

Weak evidence from PAR-CLIP, PMID 27292025 (5):
CDHR1, CXCL5, ABCG8, NFIX, LANCL3
